Equation: (2E,6E,10E)-geranylgeranyl diphosphate = (R)-axinyssene + diphosphate
Left side:
- (2E,6E,10E)-geranylgeranyl diphosphate [2-trans,6-trans,10-trans-geranylgeranyl diphosphate(3−)]: CHEBI:58756; formula C20H33O7P2, charge -3; SMILES CC(C)=CCC/C(C)=C/CC/C(C)=C/CC/C(C)=C/COP(=O)([O-])OP(=O)([O-])[O-]
Right side:
- (R)-axinyssene: CHEBI:194194; formula C20H32, charge 0; SMILES C=C(CC/C=C(\C)CCC=C(C)C)[C@H]1CC=C(C)CC1
- diphosphate [diphosphate(3−)]: CHEBI:33019; formula HO7P2, charge -3; SMILES O=P([O-])([O-])OP(=O)([O-])O
Reaction SMILES (left to right): CC(C)=CCC/C(C)=C/CC/C(C)=C/CC/C(C)=C/COP(=O)([O-])OP(=O)([O-])[O-]>>[H][C@]1(C(=C)CC/C=C(\C)CCC=C(C)C)CC=C(C)CC1.O=P([O-])([O-])OP(=O)([O-])O
Status: approved, chemically balanced.

Enzymes curated in Swiss-Prot (1 proteins, 1 organisms):
- Archangium violaceum (strain Cb vi76) (Cystobacter violaceus (strain Cb vi76)): cysTC2 (A0A084SQV5; physiological direction left-to-right; experimental; PMID:28371074)

Literature: PMID:28371074

Enzyme classification: EC 4.2.3.209, (R)-axinyssene synthase
Cross-references: MetaCyc RXN-23539; KEGG R13102
Rhea entry RHEA:75179.
